MNXR122248: sn-2 acyl-lipid omega-3 desaturase (ferredoxin)

Reaction: 2 a reduced ferredoxin [iron-sulfur] cluster (MNXM169) + 2 H(+) (MNXM1) + O2 (MNXM735438) + 1-18:3-2-18:2-digalactosyldiacylglycerol (MNXM9571) = 2 an oxidized ferredoxin [iron-sulfur] cluster (MNXM178) + 1-18:3-2-18:3-digalactosyldiacylglycerol (MNXM9573) + 2 H2O (WATER)
Mass and charge balanced.
Compounds:
- a reduced ferredoxin [iron-sulfur] cluster (MNXM169; metacycM:Reduced-ferredoxins), Fe2S2*8, charge 1, SMILES [*][*][Fe+2]1([*][*])[S-2][Fe+3]([*][*])([*][*])[S-2]1
- H(+) (MNXM1; mnx:PROTON), H, charge 1, SMILES [H+]
- O2 (MNXM735438; chebi:15379), O2, charge 0, SMILES O=O
- 1-18:3-2-18:2-digalactosyldiacylglycerol (MNXM9571; metacycM:CPD-8084), C51H86O15, charge 0, SMILES CC/C=C\C/C=C\C/C=C/CCCCCCCC(=O)OC[C@H](CO[C@@H]1O[C@H](CO[C@@H]2O[C@H](CO)[C@H](O)[C@H](O)[C@H]2O)[C@H](O)[C@H](O)[C@H]1O)OC(=O)CCCCCCC/C=C\C/C=C\CCCCC
- an oxidized ferredoxin [iron-sulfur] cluster (MNXM178; metacycM:Oxidized-ferredoxins), Fe2S2*8, charge 2, SMILES [*][*][Fe+3]1([*][*])[S-2][Fe+3]([*][*])([*][*])[S-2]1
- 1-18:3-2-18:3-digalactosyldiacylglycerol (MNXM9573; metacycM:CPD-8081), C51H84O15, charge 0, SMILES CC/C=C\C/C=C\C/C=C\CCCCCCCC(=O)OC[C@H](CO[C@@H]1O[C@H](CO[C@@H]2O[C@H](CO)[C@H](O)[C@H](O)[C@H]2O)[C@H](O)[C@H](O)[C@H]1O)OC(=O)CCCCCCC/C=C\C/C=C/C/C=C\CC
- H2O (WATER; mnx:WATER), H2O, charge 0, SMILES [H]O[H]
EC numbers: 1.14.19.35 (sn-2 acyl-lipid omega-3 desaturase (ferredoxin))

The same reaction in each source database:
- MetaCyc RXN-8311: 1-18:3-2-18:2-digalactosyldiacylglycerol + dioxygen + 2 a reduced ferredoxin [iron-sulfur] cluster + 2 H+ => 1-18:3-2-18:3-digalactosyldiacylglycerol + 2 H2O + 2 an oxidized ferredoxin [iron-sulfur] cluster
